Organism: Homo sapiens

Steps in order:

(1) 2 (2E,6E)-farnesyl diphosphate → presqualene diphosphate + diphosphate
Inputs: 2 (2E,6E)-farnesyl diphosphate
Outputs: diphosphate + presqualene diphosphate
Location: cytosol
Enzyme or catalyst: SQS (FDFT1) [endoplasmic reticulum]; inhibited by zaragozic acid C (EC 2.5.1.-)
This is the first step in a two-step reaction. In this reaction, two molecules of farnesyl diphosphate condense to form the stable intermediate presqualene diphosphate (a cyclopropylcarbinyl diphosphate intermediate) (PMID 10896663, 7864626).
References, PMID: 10896663, 7864626
Next: step 2

(2) presqualene diphosphate + NAD(P)H + H+ → squalene + NAD(P)+ + diphosphate
Inputs: NAD(P)H + H+ + presqualene diphosphate
Outputs: diphosphate + squalene + NAD(P)+
Location: cytosol
Enzyme or catalyst: SQS (FDFT1) [endoplasmic reticulum]
This is the second step in a two-step reaction. In this reaction, presqualene diphosphate is rearranged and reduced with NADPH to form squalene (PMID 10896663, 7864626).
References, PMID: 10896663, 7864626
Next: step 3

(3) squalene + NADPH + oxygen + H+ → (3S)-2,3-epoxy-2,3-dihydrosqualene + NADP+ + H2O
Inputs: NADPH + O2 + H+ + squalene
Outputs: NADP+ + H2O + (3S)-2,3-epoxy-2,3-dihydrosqualene
Location: cytosol
Enzyme or catalyst: squalene monooxygenase (SQLE) [endoplasmic reticulum] | squalene monooxygenase (SQLE) [endoplasmic reticulum] with cofactor FAD; inhibited by tellurite; inhibited by selenite; inhibited by selenite; inhibited by tellurite (EC 1.14.13.132)
A truncated form of this enzyme lacking the first 110 amino acids was expressed in E. coli, purified and characterized. The Kcat for squalene was 1.1 pmol/min/pmol. The Km for FAD was 0.3 μM. IC50s for tellurite and selenite were 17 μM and 37 μM, respectively. The enzyme was dependent upon coupling with NADPH-cytochrome P450 reductase for reducing equivalents (PMID 10666321).
Where:
  (3S)-2,3-epoxy-2,3-dihydrosqualene = (S)-2,3-epoxysqualene
References, PMID: 10666321

Genes (2): FDFT1, SQLE

These steps make up the pathway: epoxysqualene biosynthesis
HumanCyc (Pathway Commons 12) PWY-5670

squalene is a naturally occurring polyprenyl compound primarily known for its key role as an intermediate in sterol biosynthesis. The name originates from the scientific name for the shark (tax-7796 spp.), since shark liver oil is considered the richest source of squalene. However, squalene is abundant in many plant oils, including olive oil, palm oil, wheat-germ oil, amaranth oil, and rice bran oil. Squalene is structurally similar to cpd1f-129, and is produced in two steps from two molecules of (2E,6E)-farnesyl diphosphate which are joined and reduced by the enzyme at4g34640-monomer. After its biosynthesis, squalene can be transported to other areas of the body for incorporation into tissues (in humans, about 60 percent of dietary squalene is absorbed and transported in serum to be distributed ubiquitously in different tissues, with the greatest concentration in the skin (PMID 9988781)) or it can be further metabolized by the enzyme ygr175c-monomer, generating epoxysqualene. epoxysqualene is substrate for hs08480-monomer, an enzyme that generates lanosterol, a main gateway for the synthesis of all other sterols, including cholesterol (see cholesterol biosynthesis I).
References, PMID: 4332649, 15200015